Pathway: lipid IV(A) biosynthesis
Organism: Campylobacter jejuni subsp. doylei (strain ATCC BAA-1458 / RM4099 / 269.97)

Class: Glycolipid biosynthesis

Sub-pathway: lipid IV(A) from (3R)-3-hydroxytetradecanoyl-[acyl-carrier-protein] and UDP-N-acetyl-alpha-D-glucosamine
Step 1 of 6: Acyl-[acyl-carrier-protein]--UDP-N-acetylglucosamine O-acyltransferase, gene lpxA (JJD26997_1696), UniProt A7H597, EC 2.3.1.129
  a (3R)-hydroxyacyl-[ACP] + UDP-N-acetyl-alpha-D-glucosamine = a UDP-3-O-[(3R)-3-hydroxyacyl]-N-acetyl-alpha-D-glucosamine + holo-[ACP] [RHEA:67812]
  Location: Cytoplasm
  Evidence for the pathway: by sequence model
Step 2 of 6: UDP-3-O-acyl-N-acetylglucosamine deacetylase, gene lpxC (JJD26997_0145), UniProt A7H1L1, EC 3.5.1.108
  a UDP-3-O-[(3R)-3-hydroxyacyl]-N-acetyl-alpha-D-glucosamine + H2O = a UDP-3-O-[(3R)-3-hydroxyacyl]-alpha-D-glucosamine + acetate [RHEA:67816]
  Cofactors: Zn(2+)
  Function: Catalyzes the hydrolysis of UDP-3-O-myristoyl-N-acetylglucosamine to form UDP-3-O-myristoylglucosamine and acetate, the committed step in lipid A biosynthesis.
  Evidence for the pathway: by sequence model
Step 6 of 6: Tetraacyldisaccharide 4'-kinase, gene lpxK (JJD26997_1199), UniProt A7H438, EC 2.7.1.130
  a lipid A disaccharide + ATP = a lipid IVA + ADP + H(+) [RHEA:67840]
  Evidence for the pathway: by sequence model
